Organism: Chlorobium limicola (strain DSM 245 / NBRC 103803 / 6330)

Regulator: Arginine repressor, gene argR (Clim_1249), UniProt B3ECP1
  Location: Cytoplasm
  Function: Regulates arginine biosynthesis genes.

Sub-pathway: L-arginine from L-ornithine and carbamoyl phosphate
Step 2 of 3: Argininosuccinate synthase, gene argG (Clim_1250), UniProt B3ECP2, EC 6.3.4.5
  L-citrulline + L-aspartate + ATP = 2-(N(omega)-L-arginino)succinate + AMP + diphosphate + H(+) [RHEA:10932]
  Location: Cytoplasm
  Evidence for the pathway: by sequence model
Step 3 of 3: Argininosuccinate lyase, gene argH (Clim_1251), UniProt B3ECP3, EC 4.3.2.1
  2-(N(omega)-L-arginino)succinate = fumarate + L-arginine [RHEA:24020]
  Location: Cytoplasm
  Evidence for the pathway: by sequence model

Sub-pathway: N(2)-acetyl-L-ornithine from L-glutamate
Step 2 of 4: Acetylglutamate kinase, gene argB (Clim_1247), UniProt B3ECN9, EC 2.7.2.8
  N-acetyl-L-glutamate + ATP = N-acetyl-L-glutamyl 5-phosphate + ADP [RHEA:14629]
  Location: Cytoplasm
  Function: Catalyzes the ATP-dependent phosphorylation of N-acetyl-L-glutamate.
  Evidence for the pathway: by sequence model

Pathway: L-arginine biosynthesis (amino-acid biosynthesis) in Chlorobium limicola (strain DSM 245 / NBRC 103803 / 6330).
